# High-throughput cluster 188
Organism: Saccharomyces cerevisiae S288C
Source: YHTP2008, clusters from affinity purification and mass spectrometry

Subunits:
IDP3
YGR283C
YMR310C